tioredoxina ? in Piscirickettsia salmonis
Subsystem of Fuentealb2016 - Genome-scale metabolic reconstruction (iPF215) of Piscirickettsia salmonis LF-89 (BioModels MODEL1610250000), a genome-scale metabolic model of Piscirickettsia salmonis. It holds 1 reaction and 2 genes.

1. hydrogen peroxide reductase (thioredoxin) (rxn09296_c0), EC 1.11.1.-
   H2O2 + trdrd -> trdox + 2 H2O (cpd00001_c0_c)  (cytoplasm)
   Genes: 0000000.0.peg.1096 and 0000000.0.peg.1247